Organism: Yersinia pseudotuberculosis serotype IB (strain PB1/+)

Member: Cysteine desulfuration protein SufE, gene sufE (YPTS_2383), UniProt B2K5J3
  Location: Cytoplasm
  Function: Participates in cysteine desulfuration mediated by SufS. Cysteine desulfuration mobilizes sulfur from L-cysteine to yield L-alanine and constitutes an essential step in sulfur metabolism for biosynthesis of a variety of sulfur-containing biomolecules. Functions as a sulfur acceptor for SufS, by mediating the direct transfer of the sulfur atom from the S-sulfanylcysteine of SufS, an intermediate product of cysteine desulfuration process.
  Evidence for the pathway: by sequence model
Member: Cysteine desulfurase, gene sufS (YPTS_2384), UniProt B2K5J4, EC 2.8.1.7, 4.4.1.16
  (sulfur carrier)-H + L-cysteine = (sulfur carrier)-SH + L-alanine [RHEA:43892]
  L-selenocysteine + AH2 = hydrogenselenide + L-alanine + A + H(+) [RHEA:11632]
  Cofactors: pyridoxal 5'-phosphate
  Location: Cytoplasm
  Function: Cysteine desulfurases mobilize the sulfur from L-cysteine to yield L-alanine, an essential step in sulfur metabolism for biosynthesis of a variety of sulfur-containing biomolecules. Component of the suf operon, which is activated and required under specific conditions such as oxidative stress and iron limitation. Acts as a potent selenocysteine lyase in vitro, that mobilizes selenium from L-selenocysteine. Selenocysteine lyase activity is however unsure in vivo.
  Evidence for the pathway: by sequence model

Pathway: iron-sulfur cluster biosynthesis (cofactor biosynthesis) in Yersinia pseudotuberculosis serotype IB (strain PB1/+).
